MNXR198620: 2 Methylprop 2 enoyl CoA 2 Methylbut 2 enoyl CoA

Reaction: (2E)-2-methylbut-2-enoyl-CoA (MNXM1364002) + H2O (WATER) = (2S,3S)-3-hydroxy-2-methylbutanoyl-CoA (MNXM1364015)
Mass and charge balanced.
Compounds:
- (2E)-2-methylbut-2-enoyl-CoA (MNXM1364002; chebi:57337), C26H38N7O17P3S, charge -4, SMILES C/C=C(\C)C(=O)SCCNC(=O)CCNC(=O)[C@H](O)C(C)(C)COP(=O)([O-])OP(=O)([O-])OC[C@H]1O[C@@H](N2C=NC3=C2N=CN=C3N)[C@H](O)[C@@H]1OP(=O)([O-])[O-]
- H2O (WATER; mnx:WATER), H2O, charge 0, SMILES [H]O[H]
- (2S,3S)-3-hydroxy-2-methylbutanoyl-CoA (MNXM1364015; chebi:57312), C26H40N7O18P3S, charge -4, SMILES C[C@H](O)[C@H](C)C(=O)SCCNC(=O)CCNC(=O)[C@H](O)C(C)(C)COP(=O)([O-])OP(=O)([O-])OC[C@H]1O[C@@H](N2C=NC3=C2N=CN=C3N)[C@H](O)[C@@H]1OP(=O)([O-])[O-]
EC numbers: 4.2.1.150 (short-chain-enoyl-CoA hydratase); 4.2.1.17 (enoyl-CoA hydratase)

The same reaction in each source database:
- BiGG ECOAH9ir (2 Methylprop 2 enoyl CoA 2 Methylbut 2 enoyl CoA): (S)-3-Hydroxy-2-methylbutyryl-CoA = H2O H2O + Trans-2-Methylbut-2-enoyl-CoA
- BiGG ECOAH9m (Enoyl-coa hydratase, 3-Hydroxy-2-methylbutyryl-CoA forming): (S)-3-Hydroxy-2-methylbutyryl-CoA = H2O H2O + Trans-2-Methylbut-2-enoyl-CoA
- KEGG R04204 ((2S,3S)-3-hydroxy-2-methylbutanoyl-CoA hydro-liase): (2S,3S)-3-Hydroxy-2-methylbutanoyl-CoA <=> 2-Methylbut-2-enoyl-CoA + H2O
- MetaCyc TIGLYLCOA-HYDROXY-RXN (tiglyl-CoA hydratase): (2S,3S)-3-hydroxy-2-methylbutanoyl-CoA <=> (E)-2-methylcrotonoyl-CoA + H2O
- Rhea 31119: (2S,3S)-3-hydroxy-2-methylbutanoyl-CoA = (2E)-2-methylbut-2-enoyl-CoA + H2O
- ModelSEED rxn02934 ((2S,3S)-3-Hydroxy-2-methylbutanoyl-CoA hydro-liase; 2-Methylprop-2-enoyl-CoA (2-Methylbut-2-enoyl-CoA); Enoyl hydrase; Enoyl-CoA hydratase; Enoyl-CoA-hydratase-1; R04204; Tiglyl-CoA hydratase; Unsaturated acyl-CoA hydratase): 2-methyl-3-hydroxy-butyryl-CoA = H2O + Tiglyl-CoA
- ModelSEED rxn27332 (Tiglyl-CoA hydratase; (2S,3S)-3-Hydroxy-2-methylbutanoyl-CoA hydro-liase; 2-Methylprop-2-enoyl-CoA (2-Methylbut-2-enoyl-CoA); Enoyl hydrase; Enoyl-CoA hydratase; Enoyl-CoA-hydratase-1; TIGLYLCOA-HYDROXY-RXN.m; Unsaturated acyl-CoA hydratase): 2-methyl-3-hydroxy-butyryl-CoA = H2O + Tiglyl-CoA
- ModelSEED rxn31091 (TIGLYLCOA-HYDROXY-RXN; (2S,3S)-3-Hydroxy-2-methylbutanoyl-CoA hydro-liase; 2-Methylprop-2-enoyl-CoA (2-Methylbut-2-enoyl-CoA); Enoyl hydrase; Enoyl-CoA hydratase; Enoyl-CoA-hydratase-1; Tiglyl-CoA hydratase; Unsaturated acyl-CoA hydratase; reac_1353): H2O + Tiglyl-CoA = 2-methyl-3-hydroxy-butyryl-CoA
- ModelSEED rxn31755 (Enoyl-CoA hydratase; (2S,3S)-3-Hydroxy-2-methylbutanoyl-CoA hydro-liase; 2-Methylprop-2-enoyl-CoA (2-Methylbut-2-enoyl-CoA); Enoyl hydrase; Enoyl-CoA-hydratase-1; Tiglyl-CoA hydratase; Unsaturated acyl-CoA hydratase; rxn1572_x): H2O + Tiglyl-CoA = 2-methyl-3-hydroxy-butyryl-CoA
- ModelSEED rxn37861 (Unsaturated acyl-CoA hydratase; (2S,3S)-3-Hydroxy-2-methylbutanoyl-CoA hydro-liase; 2-Methylprop-2-enoyl-CoA (2-Methylbut-2-enoyl-CoA); Enoyl hydrase; Enoyl-CoA hydratase; Enoyl-CoA-hydratase-1; TIGLYLCOA-HYDROXY-RXN.r; Tiglyl-CoA hydratase): 2-methyl-3-hydroxy-butyryl-CoA = H2O + Tiglyl-CoA
- VMH ECOAH9: Water + 2-methylcrotonoyl-CoA(4-) => (2S,3S)-3-hydroxy-2-methylbutanoyl-CoA(4-)
- VMH ECOAH9m: Water + 2-methylcrotonoyl-CoA(4-) => (2S,3S)-3-hydroxy-2-methylbutanoyl-CoA(4-)
